MNXR197268: reaction in the MetaNetX namespace

Reaction: sphing-4-enine (MNXM1364421) + dodecanoate (MNXM402) = N-dodecanoylsphing-4-enine (MNXM46112) + H2O (WATER)
Mass and charge balanced.

The same reaction in each source database:
- Rhea 41291: N-dodecanoylsphing-4-enine + H2O = dodecanoate + sphing-4-enine
